Pathway figure: In Silico Drug Repurposing Studies for the Discovery of Novel Salicyl-AMP Ligase (MbtA)Inhibitors
Paper: In Silico Drug Repurposing Studies for the Discovery of Novel Salicyl-AMP Ligase (MbtA)Inhibitors. Gourav Rakshit, et al. Pathogens. 2023 Dec;12(12). PMC10745912, F2
Possible Homo sapiens genes, matched automatically to the figure's text: ATP8A2, MBL2, MBL3P, SCARNA10, GFER, GJA1, SGSH, PANK2, DECR1, PQBP1, ABCB6, CHRDL1, KLHDC8B, CHURC1, APRT, MFAP1, BRCA2, FANCD2, PSEN1

Caption: The biosynthetic pathway of mycobacterial siderophores, mycobactins, and carboxymycobactins
